iEC1349_Crooks: Folate Metabolism
Organism: Escherichia coli ATCC 8739
9 reactions and 10 genes.
The model file names no subsystems; reactions are grouped by the subsystem or pathway that their identifiers have in BiGG, VMH, KEGG or MetaCyc, so a group may be only a fragment of its pathway.

1. Glycolaldehyde dehydrogenase (GCALDD), EC 1.2.1.21
   Glycolaldehyde + H2O + NAD+ -> Glycolate + 2 H+ + NADH  (cytosol)
   Genes: ECOLC_RS12015

2. Formate-tetrahydrofolate ligase (FTHFLi), EC 6.3.4.3
   ATP + Formate + 5,6,7,8-Tetrahydrofolate -> 10-Formyltetrahydrofolate + ADP + Phosphate  (cytosol)

3. Formyltetrahydrofolate deformylase (FTHFD), EC 3.5.1.10
   10-Formyltetrahydrofolate + H2O -> Formate + H+ + 5,6,7,8-Tetrahydrofolate  (cytosol)
   Genes: ECOLC_RS12830

4. Glycine Cleavage System (GLYCL), EC 1.4.4.2, 1.8.1.4, 2.1.2.10
   Glycine + NAD+ + 5,6,7,8-Tetrahydrofolate -> CO2 + 5,10-Methylenetetrahydrofolate + NADH + Ammonium  (cytosol)
   Genes: ECOLC_RS04285 and ECOLC_RS04290 and ECOLC_RS04280 and ECOLC_RS19025

5. Methylenetetrahydrofolate dehydrogenase (NADP) (MTHFD), EC 1.5.1.5
   5,10-Methylenetetrahydrofolate + NADP+ <-> 5,10-Methenyltetrahydrofolate + NADPH  (cytosol)
   Genes: ECOLC_RS16645

6. Methenyltetrahydrofolate cyclohydrolase (MTHFC), EC 3.5.4.9, 1.5.1.15
   H2O + 5,10-Methenyltetrahydrofolate <-> 10-Formyltetrahydrofolate + H+  (cytosol)
   Genes: ECOLC_RS16645

7. Tetrahydrofolate aminomethyltransferase (THFAT), EC 2.1.2.10
   H2O + 5,10-Methenyltetrahydrofolate -> 5-Formyltetrahydrofolate + H+  (cytosol)
   Genes: ECOLC_RS06065

8. Aminomethyltransferase (FOMETRi), EC 2.1.2.10
   5-Formyltetrahydrofolate + H+ -> H2O + 5,10-Methenyltetrahydrofolate  (cytosol)
   Genes: ECOLC_RS04250

9. 5,10-methylenetetrahydrofolate reductase (NADH) (MTHFR2), EC 1.5.1.20
   2 H+ + 5,10-Methylenetetrahydrofolate + NADH -> 5-Methyltetrahydrofolate + NAD+  (cytosol)
   Genes: ECOLC_RS21945

Genes: ECOLC_RS12015, ECOLC_RS04250, ECOLC_RS04285, ECOLC_RS04290, ECOLC_RS04280, ECOLC_RS19025, ECOLC_RS12830, ECOLC_RS16645, ECOLC_RS21945, ECOLC_RS06065